vicianin bioactivation

Organisms with evidence: Davallia trichomanoides, Phlebodium aureum, Vicia sativa
Source: PlantCyc 17.0

Identifier: PWY-7093
Pathway class: Cyanogenic Glucoside Degradation
Linked pathways: mandelonitrile -> amygdalin and prunasin degradation
Expected taxonomic range: Euphyllophyta
References: PMID 9431670, 16667728, 17706731, 22404468, 16665903, 17548373, 12481100, 14976214, 12228664

Summary:
More than 3000 plant species representing 130 families have been reported to contain cyanogenic glucosides, which form one of the most effective constitutive chemical defense compound class produced in plants [PMID 9431670]. Herbivore attacks cause the disintegration of tissues which in turn liberates hydrogen cyanide from the vacuole-stored cyanogenic glucosides now no longer separated from their activating enzymes, i.e. specific β-glucosidases and α-hydroxynitrile lyases. This process is called cyanogenesis and comprises the sequential release of the glycogen component and hydrogen cyanide, the latter either spontaneously dissociating from the aglycon or its release being enzymatically accelerated by α-hydroxynitrile lyases [PMID 16667728]. Hydrogen cyanide affects cellular respiration and needs to be under tight control in both cyanogenic glucoside biosynthesis and degradation. In biosynthesis this is achieved by forming a metabolon of participating enzymes (membrane-bound and soluble), in doing so increasing catalytic efficiency which significantly lowers the danger of releasing harmful metabolic intermediates [PMID 17706731]. Cyanogenesis is also a controlled process which only takes place when plants are injured. In undamaged plants the non-toxic cyanogenic compounds are stored in the vacuole and kept spatially apart from their hydrolyzing enzymes [PMID 22404468]. The plant β-glucosidases catalyzing the cleavage of the glucosidic bonds are usually very selective and specialized for the cyanogenic glucosides present in the host plant. The hydrolysis of cyanogenic disaccharides can be catalyzed either by two sequential reactions releasing monosaccharides (for example see amygdalin and prunasin degradation) or a simultaneous mechanism catalyzed by a disaccharide-specific glucosidase which liberates disaccharides in the process (this pathway). The vicianin hydrolase catalyzing the cleavage of the β-glycosidic bond between (R)-mandelonitrile and vicianose without acting on inter-glycosidic bonds of R-vicianin [PMID 16665903] [PMID 17548373] is one out of only three characterized dissacharide-specific glucosidases to date. The other two are the β-primeverosidase from tea plants [PMID 12481100] and the furcatin hydrolase from Viburnum furcatum [PMID 14976214] (see furcatin degradation). In another fern (Phlebodium aureum) where R-vicianin is the only cyanogenic glucoside the (R)-mandelonitrile lyase involved in vicianin bioactivation was purified and biochemically characterized. It was shown that the fern (R)-mandelonitrile lyase did not share common properties with the (R)-mandelonitrile lyase found in Rosacea despite the fact that they utilize the same enantiomeric substrate, i.e. (R)-mandelonitrile [PMID 12228664].

Reaction steps:
1. H2O + R-vicianin => vicianose + (R)-mandelonitrile (EC 3.2.1.119; VICIANIN-BETA-GLUCOSIDASE-RXN)
   enzyme: vicianin hydrolase [Vicia sativa], encoded by VH; evidence: PMID 17548373. Note: Vicianin hydrolase (VH), the enzyme catalyzing the one-step hydrolyzation of R-vicianin to yield (R)-mandelonitrile and the disaccharide vicianose has been purified from seeds of Vicia sativa nigra. The purified enzyme was sequenced and a cDNA encoding VH obtained. The protein was heterologously expressed in insect cells using a baculovirus system and both native and recombinant protein biochemically characterized. Vicianin hydrolase is a glycoprotein which belongs to the family 1 glycosyl hydrolases. The enzyme exhibited strict substrate specificity towards disaccharide such as β-vicianoside, β-acuminoside and β-primeveroside but not β-gentiobioside. VH specifically cleaved the β-glucosidic bond between (R)-mandelonitrile and vicianose but did not attack the inter-glycosidic bond between arabinose and glucose, hence liberating the cyanohydrin and a disaccharide in the process. VH not only recognized the aglycone moiety but also specifically targeted the glycone moiety (vicianose) as determinant for substrate specificity. VH expressed also some activity towards (R)-Prunasin, the only cyanogenic monosaccharide which was accepted at all by the enzyme. Vicianin hydrolase was expressed in an organ-specific manner. VH transcripts were detected mostly in seeds and at a lower degree in flowers which coincides with the occurrence and distribution of its natural substrate R-vicianin in the plant.
   enzyme: vicianin hydrolase [Davallia trichomanoides], gene not recorded; inhibited by p-chloromercuriphenylsulfonate, Cu2+, Ag2+, D-glucono-1,5-lactone, castanospermine, Hg2+; evidence: PMID 16665903. Note: The enzyme catalyzing the hydrolysis of the cyanogenic glucoside R-vicianin to yield (R)-mandelonitrile under the release of the diglucoside vicianose has been partially purified from fronds and fiddle heads of the fern Davallia trichomanoides. In contrast to many other β-glucosidases the vicianin hydrolase (VH) is not a glycoprotein. The protein did not bind to the affinity matrix of a Concavalin A-Sepharose 4B column and was also not detectable on isoelectric focusing gels by periodic acid-Schiff staining. Besides catalyzing the hydrolysis of R-vicianin vicianin hydrolase also accepted the cyanogenic disaccharide (R)-amygdalin liberating the cyanohydrin (R)-mandelonitrile in a single step under release of the disaccharide β-gentiobiose. VH exhibited a relative activity of 27% in catalyzing the hydrolysis of (R)-amygdalin in comparison to the hydrolytic cleavage of R-vicianin (100%). Testing with a broad spectrum of substrates vicianin hydrolase showed a strong preference for cyanogenic disaccharides and only marginally catalyzed the cleavage of the cyanogenic monosaccharide (R)-Prunasin. Vicianin hydrolase also exhibited a strict requirement for the (R)-epimers of the relevant cyanogens. Vicianin hydrolase has a molecular weight of 340 kDa revealing three subunits of 56 kDa, 49 kDa and 32.5 kDa when subjected to SDS-PAGE. However, the exact composition and structure of the functional protein was not established.
2. (R)-mandelonitrile => hydrogen cyanide + benzaldehyde (EC 4.1.2.10; MANDELONITRILE-LYASE-RXN)
   enzyme: mandelonitrile lyase [Arabidopsis thaliana], encoded by AT5G10300; evidence: PMID 17907254. Note: This enzyme has hydroxynitrile lyase activity in vitro. It can catalyze a sterospecific reaction using (R)-mandelonitrile, however this compound has not been reported in Arabidopsis and is not likely to be a natural substrate. A wide varierty of compounds including aliphatic and aromatic aldehydes as well as ketones can be enantioselectively transformed into the corresponding R-cyanohydrins by this enzyme in vitro but its in vivo biological role has not yet been determined.
   enzyme: (R)-mandelonitrile lyase [Phlebodium aureum], gene not recorded; inhibited by diethylpyrocarbonate; evidence: PMID 12228664. Note: The enzymatic accelerated cleavage of (R)-mandelonitrile into benzaldehyde and hydrogen cyanide is been catalyzed by mandelonitrile lyases. The (R)-mandelonitrile lyase purified from fronds of Phlebodium aureum is a multimer of 20 kDa and is involved in the bioactivation of R-vicianin as this is the only cyanogenic glucoside found in the fern. In contrast to the counterpart enzyme in Rosacea utilizing the same substrate, i.e. (R)-mandelonitrile the fern (R)-mandelonitrile lyase contains no flavin prosthetic group and shares no common properties with the rose (R)-mandelonitrile lyase. Inhibitor studies indicated that the (R)-mandelonitrile lyase of Phlebodium aureum may operate a different catalytic mechanism compared to other mandelonitrile lyases. The amino acids cysteine and serine are seemingly not involved in catalysis but histidine is. At least three isoenzymes exist in Phlebodium aureum which all are consistent regarding structure and catalytic activities. When immobilized in organic solvents the (R)-mandelonitrile lyase of Phlebodium aureum also catalyzes the addition of cyanide to aromatic and heterocyclic carbonyls indicating its usefulness for engineered pathways.
   enzyme: mandelonitrile lyase [Prunus serotina], encoded by MDL1; inhibited by benzyl alcohol, benzoate; evidence: PMID 3717954. Note: Mandelonitrile lyase is a flavoprotein. Five isozymes have been purified from black cherry seeds. They are all monomers differ slightly in molecular weight and isoelectric point. No difference was found in their pH optima and Km towards mandelonitrile.

Genes (3): VH, AT5G10300, MDL1
